D11Wsu47e: innate immunity interactions
Curated in InnateDB. Organism: Mus musculus.

Stat4 interacts with D11Wsu47e (transcriptional regulation; D11Wsu47e dna). chromatin immunoprecipitation array, CD4-positive helper T cell, PMID 19710469